Pla2g2a (MGI:MGI:104642)
GO-CAM causal activity model. Organism: Mus musculus.

Annotated activities:
- Pla2g2a acts causally upstream of or within negative regulation of epithelial cell proliferation (occurs in intestine) [genetic interaction: PMID 9288104]
- Pla2g2a acts causally upstream of or within not negative regulation of T cell proliferation [direct assay: PMID 19564598]
- Pla2g2a acts causally upstream of or within regulation of cell population proliferation (occurs in intestine) [genetic interaction: PMID 10716720]
- Pla2g2a acts causally upstream of or within somatic stem cell population maintenance (occurs in intestine; acts on population of somatic stem cell) [genetic interaction: PMID 1541640]
- Pla2g2a acts causally upstream of or within regulation of epithelial cell proliferation [genetic interaction: PMID 8978062, PMID 9159163]
- Pla2g2a acts causally upstream of or within negative regulation of cell population proliferation [genetic interaction: PMID 10451698]
Other statements:
- Pla2g2a (located in mitochondrion (part of brain)) [high throughput direct assay: PMID 14651853]
- Pla2g2a (located in mitochondrion (part of liver)) [high throughput direct assay: PMID 14651853]
- Pla2g2a (located in mitochondrion (part of metanephros)) [high throughput direct assay: PMID 14651853]